PLXNB3: pathway-derived functional interactions
Reactome functional interaction network. Organism: Homo sapiens.

- PLXNB3 is functionally linked, without direction, to [same complex, shared input] SEMA5A.